A multi-valued model on lysis vs lysogeny decision in the phage lambda (SBML model, repository lunaticstarr/TabularQual)

Organism: Escherichia phage Lambda
Publication: doi:10.1007/BF02460619
Annotated as: GO:0039664, GO:0075601

A number of bacterial and viral genes take part in the decision between lysis and lysogenisation in temperate bacteriophages. In the case of the bacteriophage lambda, at least 5 viral regulatory products (CI, Cro, CII, N and CIII) and several bacterial genes are involved (see 1 for an excellent overview).
We focus here on the logical modelling developed in 2. As in this paper, for the sake of explanation clarity, we proceed in two steps. We present a model of the core of the lambda regulatory network, constituted by the cross-regulation between the regulatory genes CI (encoding the repressor) and Cro (see phage2.zginml). In a second step, we propose a four element model (see phageLambda4.zginml), encompassing the roles of the regulatory genes CII and N in addition of CI and Cro.
Note that in 3, we considered a modified version of the four component model: phage4 (alternate).zginml. This paper deals with the Petri net representation of logical models. The versions of the two and four component models of the phage lambda switch are available in the form of Petri nets (INA format).
1. Mark Ptashne. A Genetic Switch: Phage lambda and Higher Organisms. Cell Press : Blackwell Scientific Publications, Cambridge (Mass.), 2nd edition, 1992. ISBN 0865422095. URL: http://lib.ugent.be/catalog/rug01:000263939. 2. Denis Thieffry and René Thomas. Dynamical behaviour of biological regulatory networks—ii. immunity control in bacteriophage lambda. Bulletin of Mathematical Biology, 57(2):277–297, March 1995. doi:10.1007/bf02460619. 3. Claudine Chaouiya, Elisabeth Remy, and Denis Thieffry. Petri net modelling of biological regulatory networks. Journal of Discrete Algorithms, 6(2):165–177, June 2008. doi:10.1016/j.jda.2007.06.003.
Version: phageLambda4.zginml
Version: phage2.zginml
Version: phage4 (alternate).zginml


Species
- lambdap50: symbol CI; initial 0; levels 0-2; GeneID 2703537; UniProt P03034 cI. LexA family transcriptional regulator
- lambdap55: symbol Cro; initial 0; levels 0-3; GeneID 2703491; UniProt P03040 cro. Cro/CI family transcriptional regulator
- cII: symbol CII; initial 0; levels 0-1; GeneID 2703494; UniProt P03042 cII. CII-like transcriptional activator
- N: initial 0; levels 0-1; GeneID 2703540; UniProt P03045 N. anti-termination protein N-like

Logical rules
- lambdap50: level 2 if Cro = 0 or (Cro = 1 or Cro = 2) and CII = 1; otherwise 0
   inputs: cII (regulates), lambdap55 (regulates)
   Level 2: !Cro | ((Cro:1 | Cro:2) and CII)
- lambdap55: level 2 if CI = 0 and Cro = 3; level 3 if CI = 0 and Cro = 2; otherwise 0
   inputs: lambdap50 (regulates), lambdap55 (regulates)
   Level 2: !CI and Cro:3 Level 3: !CI and Cro:2
- cII: level 1 if CI = 0 and Cro = 2 and N = 1; otherwise 0
   inputs: lambdap50 (regulates), lambdap55 (regulates), N (regulates)
   Level 1: !CI and Cro:2 and N
- N: level 1 if CI = 0 and Cro = 0; otherwise 0
   inputs: lambdap50 (regulates), lambdap55 (regulates)
   Level 1: !CI and !Cro